IKKB-NIK complex

Organism: Homo sapiens

Subunits
Inhibitor of nuclear factor kappa-B kinase subunit beta (IKBKB, UniProt O14920), EC 2.7.11.10. Acts as part of the IKK complex in the conventional pathway of NF-kappa-B activation and phosphorylates inhibitors of NF-kappa-B thus leading to the dissociation of the inhibitor/NF- kappa-B complex and ultimately the degradation of the inhibitor. Also phosphorylates NCOA3
Mitogen-activated protein kinase kinase kinase 14 (MAP3K14, UniProt Q99558), EC 2.7.11.25. Lymphotoxin beta-activated kinase which seems to be exclusively involved in the activation of NF-kappa-B and its transcriptional activity. Induces the processing of NF-kappa- B2/P100. Could act in a receptor-selective manner